L-tryptophan biosynthesis in Shewanella piezotolerans (strain WP3 / JCM 13877)

Class: Amino-acid biosynthesis

Sub-pathway: L-tryptophan from chorismate
Step 5 of 5: Tryptophan synthase beta chain, gene trpB (swp_1919), UniProt B8CLM6, EC 4.2.1.20
  (1S,2R)-1-C-(indol-3-yl)glycerol 3-phosphate + L-serine = D-glyceraldehyde 3-phosphate + L-tryptophan + H2O [RHEA:10532]
  Cofactors: pyridoxal 5'-phosphate
  Function: The beta subunit is responsible for the synthesis of L-tryptophan from indole and L-serine.
  Evidence for the pathway: by sequence model
